Ankrah2021 - Genome scale metabolic model of Drosophila gut microbe Acetobacter fabarum (BioModels MODEL2002040002): Methionine biosynthesis
Organism: Acetobacter fabarum
7 reactions and 6 genes.

1. Homoserine O trans acetylase (HSERTA), EC 2.3.1.31
   Acetyl-CoA + L-Homoserine → O Acetyl L homoserine + Coenzyme A  (cytoplasm)
   Genes: HK20_09695 or HK20_09690

2. Cysteine synthase  Selenide (AHSERL3), EC 2.5.1.49
   O Acetyl L homoserine + Reduced thioredoxin + Thiosulfate → Acetate + H+ + L-Homocysteine + Sulfite + Oxidized thioredoxin  (cytoplasm)
   Genes: HK20_12025

3. Methionine synthase (METS), EC 2.1.1.13
   5-Methyltetrahydrofolate + L-Homocysteine → H+ + L-Methionine + 5,6,7,8-Tetrahydrofolate  (cytoplasm)
   Genes: HK20_02120 or HK20_06810

4. O acetylhomoserine  thiol  lyase (AHSERL2), EC 2.5.1.49
   O Acetyl L homoserine + Hydrogen sulfide → Acetate + H+ + L-Homocysteine  (cytoplasm)
   Genes: HK20_12025

5. O succinylhomoserine lyase  H2S (SHSL2), EC 2.5.1.48
   Hydrogen sulfide + O-Succinyl-L-homoserine → H+ + L-Homocysteine + Succinate  (cytoplasm)
   Genes: HK20_12025

6. O-succinylhomoserine lyase (L-cysteine) (SHSL1), EC 2.5.1.48
   L-Cysteine + O-Succinyl-L-homoserine → L-Cystathionine + H+ + Succinate  (cytoplasm)
   Genes: HK20_12025

7. Cystathionine b-lyase (CYSTL), EC 4.4.1.8
   L-Cystathionine + H2O → L-Homocysteine + Ammonium + Pyruvate  (cytoplasm)
   Genes: HK20_01440

Genes: HK20_01440, HK20_09695, HK20_09690, HK20_12025, HK20_02120, HK20_06810